Regulon: SdaR regulon
Species: Clostridium perfringens ATCC 13124
Database: RegPrecise 3
Biological process: Glycerate utilization
Effector: D-glycerate
Regulator family: SdaR
Regulator locus tag: CPF_0851
Regulog: SdaR - Clostridia-1
Regulator type: Transcription factor
Regulation mode: activator
Size: 1 genes in 1 operons
Method: comparative genomics reconstruction; positions are relative to the first gene's start codon

Regulated operons:
Operon grtP
  Site: CTTTGTGCGTTTGCATAAAG at -135 (score 5.7)
  grtP (CPF_0853): D-glycerate transporter, GntP family
